Pathway figure: Intracellular processing of vitamin B12 showing sites of defects in                 complementation groups
Paper: Genetic disorders of vitamin B12 metabolism: eight complementation           groups – eight genes. D. Sean Froese, et al. Expert Rev Mol Med. 2010 Nov;12:e37. PMC2995210, Figure 2
Automatic matches of the figure's words to Homo sapiens gene names (unchecked): MMACHC, SLC26A5, COBL

Caption: Intracellular processing of vitamin B12 showing sites of defects in complementation groups. Complementation groups are in blue and are positioned at sites of metabolic blocks (shown in red). Cobalamin intermediates are in red. Excreted metabolites due to genetic defects are in shaded boxes. Pathway details are described in the text. In the lysosome, cobalamin is released from transcobalamin (TC) through its degradation (arrow pointing to dots). In the cytosol, R groups are released by the cblC protein with the cob(II)alamin [Cob(II)] product remaining bound (dotted line emanating from the cblC protein denotes complex with cobalamin forms). The three versions of the cblD protein (cblD, cblD-1, cblD-2) illustrate the role of the protein in directing cobalamin to the mitochondrial or cytosolic pathway. In the mitochondrion, the cblB protein adds the 5′-deoxyadenosyl group, generating the active cofactor [adenosylcobalamin (AdoCbl)], which is transferred to the mut [methylmalonyl-CoA mutase (MCM)] protein. The cblA protein is proposed to act as a gatekeeper to ensure that the cofactor form that is accepted and retained by MCM is AdoCbl. In the cytosolic pathway, cob(II)alamin is bound to the cblG [methionine synthase (MS)] protein. The cblE [methionine synthase reductase (MSR)] protein catalyses generation of the active cofactor, methylcobalamin (MeCbl), or its regeneration if oxidised to cob(II)alamin during reaction cycles.
